One subsystem of Smallbone2013 - Yeast metabolic model with linlog rate law (BioModels BIOMD0000000471), a genome-scale metabolic model of Saccharomyces cerevisiae S288C: 4 reactions.
The model assigns no subsystems; reactions are grouped by the KEGG pathway of their KEGG reaction, so a group may be only a fragment of its pathway.

reaction | equation | compartment | EC | gene rule | PMID
phosphoglycerate kinase | 1,3-bisphospho-D-glycerate + ADP <-> 3-phosphoglycerate + ATP | cell | - | - | -
phosphoglycerate mutase | 3-phosphoglycerate <-> 2-phospho-D-glyceric acid | cell | - | - | -
enolase | 2-phospho-D-glyceric acid <-> phosphoenolpyruvate | cell | - | - | -
pyruvate kinase | ADP + phosphoenolpyruvate <-> ATP + pyruvate | cell | - | - | -

Subsystem: Glycolysis / Gluconeogenesis